Glycan: 9-O-Acetyl-GD2
KEGG glycan G00183
Also called: 9-O-Ac-GD2; (Gal)1 (GalNAc)1 (Glc)1 (Neu5Ac)1 (Neu5Ac9Ac)1 (Cer)1

[Properties]
- Mass: 1152 (Cer)
- Composition: (Gal)1 (GalNAc)1 (Glc)1 (Neu5Ac)1 (Neu5Ac9Ac)1 (Cer)1

[Classification]
- Cancer-associated carbohydrates [br08441.html] > Glycosphingolipid

[Cross-references]
- CCSD:
- GlyTouCan: G53137HW
- JCGGDB: JCGG-STR000912
- GlycoEpitope: EP0065

[References]
- Sjoberg ER et al. Structural and immunological characterization of O-acetylated GD2. Evidence that GD2 is an acceptor for ganglioside O-acetyltransferase in human melanoma cells. J Biol Chem 267:16200-11 (1992) PMID:1644805
- Kohla G et al. Gangliosides with O-acetylated sialic acids in tumors of neuroectodermal origin. Neurochem Res 27:583-92 (2002) PMID:12374193
